Pathway figure: Function enrichment analysis of survival-related DEGs in STAD
Paper: Bioinformatics Analysis Reveals an Association Between Cancer Cell Stemness, Gene Mutations, and the Immune Microenvironment in Stomach Adenocarcinoma. Zaisheng Ye, et al. Front Genet. 2020;11:595477. PMC7759681, F3
Candidate Homo sapiens genes, from OCR of the figure and alias matching: ATIC, SON, ENTPD6, SPATA13, SLC12A7, PDE1B, SAMD12, RGS2, MASTL, SOX17, CYSLTR1, RNASE2, EFNA4, WDR62, DUSP1, KIT, NMB, FBXL7, CDC25A, ZFP36, LFNG, TCF3, PASK, DTX4, AGO2, CCNF, TFDP1, GHR, FABP4, POLQ, COPZ2, TFF1, TFF2, CD36, CCL14, TMEM63A, P2RY14, EPB41L3, KIF15, CCL15, CCDC15, MSH2, PFKFB2, SFMBT1, RAD54L, TACC3, SP6, CIT, INCENP, UHRF1, MCM2, CLSPN, NAA25, DNAAF3, CCNO, RCC2, KIF24, RMI1, NAA40, POLE, TMEM255A, RGS9, ANKRD1, DBF4B, TTF2, LMNB2, MTBP, CDO1, MMRN1, MICU3, TMEM201, RBP7, CASP2, KLHL17
Candidate Mus musculus genes, from OCR of the figure and alias matching: di, Atic, te, Son, Entpd6, Spata13, Slc12a7, Pde1b, Samd12, Rgs2, Mastl, Sox17, Cysltr1, Efna4, Wdr62, Dusp1, Kit, Nmb, Fbxl7, Cdc25a, Zfp36, Lfng, Tcf3, Pask, Dtx4, Ago2, Ccnf, Tfdp1, Ghr, Fabp4, Polq, Copz2, Tff1, Tff2, Cd36, Tmem63a, P2ry14, Cxcl3, Epb41l3, Kif15, Ccdc15, Msh2, Pfkfb2, Sfmbt1, Rad54l, Tacc3, Sp6, Cit, Incenp, Uhrf1, Mcm2, Clspn, Naa25, Dnaaf3, Ccno, Rcc2, Kif24, Rmi1, Naa40, Pole, Tmem255a, Rgs9, Ankrd1, Ttf2, Lmnb2, Mtbp, Cdo1, Mmrn1, Micu3, Tmem201, Rbp7, Casp2, Klhl17

Caption: Function enrichment analysis of survival-related DEGs in STAD. (A) Prognosis-related genes by Cox regression in blue and brown co-expression modules. (B) KEGG pathway of survival-related DEGs in blue and brown co-expression modules. (C) GO-BP analysis of survival-related DEGs in blue and brown co-expression modules. A lower P-value and more significant enrichment were shown with greater node size. The same color indicated the same function group. Among the groups, we chose a representative of the most significant term and lag highlighted. (D) PPI network of survival-related DEGs in blue and brown co-expression modules.
